Curated chemical-gene interactions, Comparative Toxicogenomics Database
Organism: Homo sapiens

The compound results in increased activity of protein:
- MAPK1, MAPK3 (PMID 19017493)
- CHRM1 (PMID 11527950)
- CHRM3 (PMID 20708676)
- PRKCZ (PMID 15255942)
- TRPC4 (PMID 29658714)

The compound binds to protein:
- ACHE (PMID 18602908)

The compound affects the localization of protein:
- AQP5 (PMID 19443731)

The compound results in increased expression of protein:
- CD40 (PMID 16879495)

The compound affects the activity of protein:
- CHRNA7 (PMID 29248576)

The compound affects the secretion of protein:
- LYZ (PMID 15234967)

Interactions in context:
- ACHE protein results in increased hydrolysis of the compound (PMID 20493829)
- Atropine inhibits the reaction [the compound results in increased metabolism of and results in increased secretion of ACHE protein] (PMID 23047022)
- the compound results in increased metabolism of and results in increased secretion of ACHE protein (PMID 23047022)
- 1-(6-((3-methoxyestra-1,3,5(10)-trien-17-yl)amino)hexyl)-1H-pyrrole-2,5-dione inhibits the reaction [the compound results in increased expression of CD40 protein] (PMID 16879495)
- 4-diphenylacetoxy-1,1-dimethylpiperidinium inhibits the reaction [the compound results in increased expression of CD40 protein] (PMID 16879495)
- Atropine inhibits the reaction [the compound results in increased expression of CD40 protein] (PMID 16879495)
- Pirenzepine inhibits the reaction [the compound results in increased expression of CD40 protein] (PMID 16879495)
- brucine promotes the reaction [the compound binds to CHRM1 protein] (PMID 9224827)
- [the compound results in increased activity of CHRM1 protein] which results in increased abundance of Calcium (PMID 11527950)
- [the compound results in increased activity of CHRM1 protein] which results in increased expression of FASLG mRNA (PMID 8683117)
- [the compound results in increased activity of CHRM1 protein] which results in increased expression of FASLG protein (PMID 8683117)
- CHRM1 protein binds to the compound (PMID 9224827)
- CHRM2 protein binds to the compound (PMID 9224827)
- eburnamonine promotes the reaction [the compound binds to CHRM2 protein] (PMID 9224827)
- Atropine inhibits the reaction [the compound results in increased activity of CHRM3 protein] (PMID 20708676)
- brucine promotes the reaction [the compound binds to CHRM3 protein] (PMID 9224827)
- brucine promotes the reaction [the compound results in increased activity of CHRM3 protein mutant form] (PMID 20466821)
- the compound binds to and results in increased activity of CHRM3 protein (PMID 20466821)
- the compound binds to and results in increased activity of CHRM3 protein mutant form (PMID 20466821)
- the compound inhibits the reaction [N-Methylscopolamine binds to CHRM3 protein] (PMID 20708676)
- CHRM3 protein binds to the compound (PMID 9224827)
- Guanylyl Imidodiphosphate inhibits the reaction [the compound inhibits the reaction [N-Methylscopolamine binds to CHRM3 protein]] (PMID 20708676)
- Zinc Oxide promotes the reaction [the compound inhibits the reaction [N-Methylscopolamine binds to CHRM3 protein]] (PMID 20708676)
- brucine promotes the reaction [the compound binds to CHRM4 protein] (PMID 9224827)
- CHRM4 protein binds to the compound (PMID 9224827)
- the compound inhibits the reaction [decamethonium binds to and results in decreased activity of [CHRNA4 protein binds to CHRNB2 protein]] (PMID 14645658)
- the compound inhibits the reaction [Dihydro-beta-Erythroidine binds to and results in decreased activity of [CHRNA4 protein binds to CHRNB2 protein]] (PMID 14645658)
- the compound inhibits the reaction [epibatidine binds to [CHRNA4 protein binds to CHRNB2 protein]] (PMID 14645658)
- the compound inhibits the reaction [methyllycaconitine binds to and results in decreased activity of [CHRNA4 protein binds to CHRNB2 protein]] (PMID 14645658)
- the compound results in increased activity of [CHRNA4 protein binds to CHRNB2 protein] (PMID 14645658)
- 1-(5-chloro-2,4-dimethoxyphenyl)-3-(5-methylisoxazol-3-yl)urea promotes the reaction [the compound affects the activity of CHRNA7 protein] (PMID 29248576)
- the compound inhibits the reaction [Bungarotoxins binds to CHRNA7 protein] (PMID 10216184)
- the compound inhibits the reaction [epibatidine binds to CHRNA7 protein] (PMID 21703337)
- Atropine inhibits the reaction [[the compound results in increased activity of [GRM4 protein binds to KCNJ3 protein]] which results in increased import of Thallium] (PMID 18171729)
- the compound results in increased activity of [GRM4 protein binds to KCNJ3 protein] (PMID 18171729)
- [the compound results in increased activity of [GRM4 protein binds to KCNJ3 protein]] which results in increased import of Thallium (PMID 18171729)
- Pertussis Toxin inhibits the reaction [[the compound results in increased activity of [GRM4 protein binds to KCNJ3 protein]] which results in increased import of Thallium] (PMID 18171729)
- Scopolamine inhibits the reaction [[the compound results in increased activity of [GRM4 protein binds to KCNJ3 protein]] which results in increased import of Thallium] (PMID 18171729)
- tertiapin inhibits the reaction [[the compound results in increased activity of [GRM4 protein binds to KCNJ3 protein]] which results in increased import of Thallium] (PMID 18171729)
- Tropicamide inhibits the reaction [[the compound results in increased activity of [GRM4 protein binds to KCNJ3 protein]] which results in increased import of Thallium] (PMID 18171729)
- KCNH2 protein mutant form affects the susceptibility to the compound (PMID 29574456)
- 1-Butanol inhibits the reaction [the compound results in increased phosphorylation of and results in increased activity of PRKCZ protein] (PMID 15255942)
- the compound results in increased phosphorylation of and results in increased activity of PRKCZ protein (PMID 15255942)
- 1-Butanol inhibits the reaction [the compound results in increased phosphorylation of and results in increased activity of RPS6KB1 protein] (PMID 15255942)
- the compound results in increased phosphorylation of and results in increased activity of RPS6KB1 protein (PMID 15255942)
- TNF protein inhibits the reaction [the compound results in increased abundance of Phosphatidic Acids] (PMID 11245595)
- TNF protein inhibits the reaction [the compound results in increased abundance of phosphatidylbutanol] (PMID 11245595)
- TRPC4 protein affects the reaction [the compound results in increased transport of Barium] (PMID 11830588)
- TRPC4 protein affects the reaction [the compound results in increased transport of Calcium] (PMID 11830588)
- TRPC4 protein results in increased susceptibility to the compound (PMID 29658714)
- the compound promotes the reaction [TRPC5 protein results in increased transport of Calcium] (PMID 21127073)
- Resveratrol inhibits the reaction [the compound promotes the reaction [TRPC5 protein results in increased transport of Calcium]] (PMID 21127073)

Effects on cell and tissue processes:
- the compound results in increased apoptotic process, in Jurkat Cells (PMID 8683117)
- the compound results in increased calcium-mediated signaling, in Colon, Cell Line, Tumor (PMID 2556936)
- [Rotenone co-treated with the compound] results in increased calcium-mediated signaling, in Brain, Cell Line, Tumor (PMID 11164812)
- 1-Butanol inhibits the reaction [the compound results in increased cell population proliferation], in Astrocytes, Cell Line, Tumor (PMID 15255942)
- 2-(2-amino-3-methoxyphenyl)-4H-1-benzopyran-4-one inhibits the reaction [the compound results in increased cell population proliferation], in Colon, Cell Line, Tumor (PMID 19017493)
- Atropine inhibits the reaction [the compound results in increased cell population proliferation], in Colon, Cell Line, Tumor (PMID 19017493)
- Atropine inhibits the reaction [the compound results in increased cell population proliferation], in Cecum, Cell Line, Tumor (PMID 28974440)
- the compound results in increased cell population proliferation, in Prostate, Cell Line, Tumor (PMID 9121362)
- the compound results in increased cell population proliferation, in Colon, Cell Line, Tumor (PMID 19017493)
- the compound results in increased cell population proliferation, in Cecum, Cell Line, Tumor (PMID 28974440)
- Ethanol inhibits the reaction [the compound results in increased cell population proliferation], in Astrocytes, Cell Line, Tumor (PMID 15255942)
- the compound affects cellular calcium ion homeostasis, in Skin, Cell Line, Tumor, Intracellular Space (PMID 19901340)
- [the compound affects cellular calcium ion homeostasis] which results in increased abundance of Calcium, in Skin, Cell Line, Tumor, Intracellular Space (PMID 19901340)
- APP protein alternative form promotes the reaction [the compound results in increased monoatomic ion transport], in Cell Line, Tumor (PMID 18651719)
- the compound results in increased monoatomic ion transport, in Cell Line, Tumor (PMID 18651719)
- Equol inhibits the reaction [APP protein alternative form promotes the reaction [the compound results in increased monoatomic ion transport]], in Cell Line, Tumor (PMID 18651719)
- Genistein inhibits the reaction [APP protein alternative form promotes the reaction [the compound results in increased monoatomic ion transport]], in Cell Line, Tumor (PMID 18651719)
- Nifedipine inhibits the reaction [APP protein alternative form promotes the reaction [the compound results in increased monoatomic ion transport]], in Cell Line, Tumor (PMID 18651719)
- [TRPC4 protein results in increased susceptibility to the compound] which results in increased positive regulation of calcium ion import across plasma membrane, in HEK293 Cells (PMID 29658714)
- the compound results in increased positive regulation of cytosolic calcium ion concentration, in HT29 Cells (PMID 33872679)
- Nimodipine inhibits the reaction [the compound results in increased positive regulation of cytosolic calcium ion concentration], in HT29 Cells (PMID 33872679)
- the compound results in increased positive regulation of inositol 1,4,5-trisphosphate-sensitive calcium-release channel activity, in HEK293 Cells (PMID 17640951)
- FLA 365 inhibits the reaction [the compound results in increased positive regulation of inositol 1,4,5-trisphosphate-sensitive calcium-release channel activity], in HEK293 Cells (PMID 17640951)
- the compound results in increased positive regulation of membrane repolarization during atrial cardiac muscle cell action potential, in Heart Atria (PMID 30416051)
- [[Tretinoin results in increased positive regulation of response to drug] which results in increased susceptibility to the compound] which results in increased positive regulation of membrane repolarization during atrial cardiac muscle cell action potential, in Induced Pluripotent Stem Cells, Myocytes, Cardiac (PMID 30416051)
- [Tretinoin results in increased positive regulation of response to drug] which results in increased susceptibility to the compound, in Induced Pluripotent Stem Cells, Myocytes, Cardiac (PMID 30416051)
- [KCNH2 protein mutant form affects the susceptibility to the compound] which results in decreased regulation of cardiac muscle cell contraction, in Myocytes, Cardiac (PMID 29574456)
- the compound affects regulation of membrane potential, in HT29 Cells (PMID 9357762)
- the compound results in increased vasodilation, in Skin (PMID 1382539)
- the compound results in increased vasodilation, in Middle Cerebral Artery (PMID 19143771)
- Cetirizine inhibits the reaction [the compound results in increased vasodilation], in Skin (PMID 1382539)

Compound: Carbachol (MeSH D002217)
